Membrane dynamics

Organism: Bacillus subtilis 168
Source: SubtiWiki functional category

Parent categories: Cellular processes > Cell envelope and cell division

Genes and their functions:
- dynA (BSU_22030): fusion of membranes
   product: dynamin-like protein
   reaction: mediates nucleotide independent membrane fusion in vitro [PMID 21205012]; causes delay of host cell lysis upon phage infection [PMID 35164550]
   cofactors: Mg(2 ) [PMID 21205012]
   localization: associated to the membrane [PMID 21205012]; membrane, forms foci at the site of septation [PMID 23060960]; forms large, almost immobile clusters on the cell membrane upon phage infection to support membrane integrity [PMID 35164550]; colocalizes with ftsZ [PMID 23249255]; highly dynamic membrane-associated protein; upon membrane damage, DynA localizes into large and static assemblies [PMID 26530236]
- fabF (BSU_11340): fatty acid biosynthesis
   product: beta-ketoacyl-acyl carrier protein synthase II
   EC: 2.3.1.179
   reaction: (11Z)-hexadecenoyl-[ACP] + H+ + malonyl-[ACP] => 3-oxo-(13Z)-octadecenoyl-[ACP] + CO2 + holo-[ACP](according to UniProt); sigW-dependent expression of fabF and the yuaF-floT-yuaI operon result in reduced membrane fluidity [PMID 21542858, 22178969]
   essential: yes
- fisB (BSU_32350): release of the forespore into the mother cell cytoplasm
   product: membrane fission protein
   reaction: mediates membrane fission during sporulation [PMID 23388828]; binds cardiolipin [PMID 23388828]
   localization: cell membrane [PMID 23388828]; forms dynamic foci which become immobilized at the site of membrane fission [PMID 34185788, 23388828]
- floA (BSU_25380): control of membrane fluidity
   product: flottilin-like protein
   reaction: controls protease activity of ftsH [PMID 24222488]
   localization: membrane [PMID 18763711]; co-localizes with floT in discrete foci in the membrane [PMID 20713508]; forms focal structure in the cytoplasma membrane [PMID 22753055]; 13 foci floA of are detected in strain 3610 [PMID 25909364]
- floT (BSU_31010): control of membrane fluidity
   product: membrane-associated scaffold protein
   reaction: sigW-dependent expression of fabF and the yuaF-floT-yuaI operon result in reduced membrane fluidity [PMID 21542858, 22178969]; recruits yuaF to focal assemblies  [PMID 22753055]; controls protease activity of ftsH [PMID 24222488]
   localization: membrane associated [PMID 18763711]; co-localizes with floA and kinC in discrete foci membrane [PMID 20713508]; forms discrete focal structures in the cytoplasma membrane [PMID 22753055]; 6 foci floT of are detected in strain 3610 [PMID 25909364]
- mreB (BSU_28030): cell shape determination
   product: cell shape-determining protein
   reaction: forms straight filaments in a heterologous system [PMID 21091501]; polymerizes in the presence of millimolar divalent cations, binds and hydrolyzes GTP and ATP [PMID 19117023]; involved in the organization of 29 DNA replication machinery in peripheral helix-like structures [PMID 22420858]; required for lytE activity [PMID 23869552]
   modification: acetylated at Lys-240, this is important for restricting cell wall growth and cell diameter [PMID 27376153]
   localization: during logarithmic growth, mreB forms discrete patches that move processively along peripheral tracks perpendicular to the cell axis [PMID 21636744]; forms transverse bands as cells enter the stationary phase [PMID 21636744]; forms antiparallel double filaments [PMID 24843005]; close to the inner surface of the cytoplasmic membrane [PMID 16950129]; reports on helical structures formed by MreB [PMID 16950129, 20566861] seem to be misinterpretation of data [PMID 21636744]; normal localization depends on the presence of glucolipids, mreB forms irregular clusters in an ugtP mutant [PMID 22362028]; during stationary phase: delocalized in the cytoplasm [PMID 26091431]; during development of genetic competence: co-localizes with polar clusters of the late competence protein comGA (comGA sequesters mreB) [PMID 26091431]; MreB patch speed depends on the growth rate, the faster growth, the higher the patch speed [PMID 28589952]; MreB filament intensity increases with the growth rate and depends on the abundance of lipid II and murAA due to increased rodZ phosphorylation by prkC [PMID 36797487]
   essential: yes
- yuaF (BSU_31020): involved in the control of membrane fluidity
   product: NfeD family protein NfeD2
   reaction: sigW-dependent expression of fabF and the yuaF-floT-yuaI operon result in reduced membrane fluidity [PMID 21542858, 22178969]
   localization: cell membrane, in focal structures [PMID 22753055]
